Left side:
- 1-tetradecanoyl-2-(4Z,7Z,10Z,13Z,16Z,19Z-docosahexaenoyl)-sn-glycero-3-phosphocholine [1-tetradecanoyl-2-[(4Z,7Z,10Z,13Z,16Z,19Z)-docosahexaenoyl]-sn-glycero-3-phosphocholine]: CHEBI:86162; formula C44H76NO8P, charge 0; SMILES CC/C=C\C/C=C\C/C=C\C/C=C\C/C=C\C/C=C\CCC(=O)O[C@H](COC(=O)CCCCCCCCCCCCC)COP(=O)([O-])OCC[N+](C)(C)C
- H2O [water]: CHEBI:15377; formula H2O, charge 0; SMILES O
Right side:
- 2-(4Z,7Z,10Z,13Z,16Z,19Z-docosahexaenoyl)-sn-glycero-3-phosphocholine [2-(4Z,7Z,10Z,13Z,16Z,19Z)-docosahexaenoyl-sn-glycero-3-phosphocholine]: CHEBI:76085; formula C30H50NO7P, charge 0; SMILES CC/C=C\C/C=C\C/C=C\C/C=C\C/C=C\C/C=C\CCC(=O)O[C@H](CO)COP(=O)([O-])OCC[N+](C)(C)C
- tetradecanoate: CHEBI:30807; formula C14H27O2, charge -1; SMILES CCCCCCCCCCCCCC(=O)[O-]
- H(+) [hydron]: CHEBI:15378; formula H, charge 1; SMILES [H+]
Reaction SMILES (left to right): CC/C=C\C/C=C\C/C=C\C/C=C\C/C=C\C/C=C\CCC(=O)O[C@H](COC(=O)CCCCCCCCCCCCC)COP(=O)([O-])OCC[N+](C)(C)C.[H]O[H]>>CC/C=C\C/C=C\C/C=C\C/C=C\C/C=C\C/C=C\CCC(=O)O[C@H](CO)COP(=O)([O-])OCC[N+](C)(C)C.CCCCCCCCCCCCCC(=O)[O-].[H+]
Status: approved, chemically balanced.

Enzymes curated in Swiss-Prot (3 proteins, 3 organisms):
- Mus musculus (Mouse): Abhd3, Phospholipase ABHD3 (Q91ZH7; physiological direction left-to-right; experimental; PMID:21926997)
- Bos taurus (Bovine): ABHD3, Phospholipase ABHD3 (Q0VC00; physiological direction left-to-right; by similarity)
- Homo sapiens (Human): ABHD3, Phospholipase ABHD3 (Q8WU67; physiological direction left-to-right; by similarity)

Literature: PMID:21926997

These participants make up RHEA:54400: 1-tetradecanoyl-2-(4Z,7Z,10Z,13Z,16Z,19Z-docosahexaenoyl)-sn-glycero-3-phosphocholine + H2O = 2-(4Z,7Z,10Z,13Z,16Z,19Z-docosahexaenoyl)-sn-glycero-3-phosphocholine + tetradecanoate + H(+)
